YNCQ0020W (SGD:S000007338)
Organism: Saccharomyces cerevisiae S288C
Type: Gene Ontology causal activity model

Annotated activities:
- YNCQ0020W acts in mitochondrial translational elongation [curator inference: PMID 9023104]
- YNCQ0020W has triplet codon-amino acid adaptor activity [match to sequence model: PMID 9023104]
Other statements:
- YNCQ0020W (located in mitochondrion) [curator inference: PMID 9023104]